psenen (ZFIN:ZDB-GENE-040218-1)
GO-CAM causal activity model. Organism: Danio rerio.

Annotated activities:
- psenen acts causally upstream of or within developmental pigmentation [mutant phenotype: PMID 28287404]
- psenen acts causally upstream of or within negative regulation of apoptotic process [mutant phenotype: PMID 16507571]
- psenen acts causally upstream of or within melanocyte migration [mutant phenotype: PMID 28287404]
- psenen acts causally upstream of or within negative regulation of neuron apoptotic process [mutant phenotype: PMID 16464238]
Other statements:
- psenen (located in membrane) [author statement without traceable support: PMID 16507571]